Left side:
- 3',3'-cGAMP [c-GMP-AMP(2−)]: CHEBI:71501; formula C20H22N10O13P2, charge -2; SMILES Nc1nc2c(ncn2[C@@H]2O[C@@H]3COP(=O)([O-])O[C@H]4[C@@H](O)[C@H](n5cnc6c(N)ncnc65)O[C@@H]4COP(=O)([O-])O[C@H]3[C@H]2O)c(=O)[nH]1
- H2O [water]: CHEBI:15377; formula H2O, charge 0; SMILES O
Right side:
- G[3'-5']pAp[3']: CHEBI:192497; formula C20H23N10O14P2, charge -3; SMILES Nc1nc2c(ncn2[C@@H]2O[C@H](CO)[C@@H](OP(=O)([O-])OC[C@H]3O[C@@H](n4cnc5c(N)ncnc54)[C@H](O)[C@@H]3OP(=O)([O-])[O-])[C@H]2O)c(=O)[nH]1
- H(+) [hydron]: CHEBI:15378; formula H, charge 1; SMILES [H+]
Reaction SMILES (left to right): NC1=NC2=C(/N=C\N2[C@@H]2O[C@@H]3COP(=O)([O-])O[C@H]4[C@@H](O)[C@H](N5/C=N\C6=C5N=CN=C6N)O[C@@H]4COP(=O)([O-])O[C@H]3[C@H]2O)C(=O)N1.[H]O[H]>>NC1=NC2=C(/N=C\N2[C@@H]2O[C@H](CO)[C@@H](OP(=O)([O-])OC[C@H]3O[C@@H](N4/C=N\C5=C4N=CN=C5N)[C@H](O)[C@@H]3OP(=O)([O-])[O-])[C@H]2O)C(=O)N1.[H+]
Status: approved, chemically balanced.

Enzymes curated in Swiss-Prot (10 proteins, 10 organisms):
- Acinetobacter phage Ac42 (Acinetobacter phage 42): 57B, Anti-CBASS protein Acb1 (E5EYS5; physiological direction left-to-right; experimental; PMID:35395152)
- Caulobacter sp. (strain RHG1): Anti-CBASS protein Acb1 (P0DTK9; physiological direction left-to-right; experimental; PMID:35395152)
- Enterobacteria phage T4 (Bacteriophage T4): 57B, Anti-CBASS protein Acb1 (P04533; physiological direction left-to-right; experimental; PMID:35395152)
- Erwinia phage FBB1: Anti-CBASS protein Acb1 (A0A868BQY3; physiological direction left-to-right; experimental; PMID:35395152)
- Escherichia phage RB16: 57B, Anti-CBASS protein Acb1 (D9ICP2; physiological direction left-to-right; experimental; PMID:35395152)
- Salmonella phage S16 (Salmonella phage vB_SenM-S16): Anti-CBASS protein Acb1 (M1EAP5; physiological direction left-to-right; experimental; PMID:35395152)
- Shigella phage SP18: gp57B, Anti-CBASS protein Acb1 (E3SEW0; physiological direction left-to-right; experimental; PMID:35395152)
- Sphingomonas paeninsulae: D3Y57_19160, Anti-CBASS protein Acb1 (A0A494TJG7; physiological direction left-to-right; experimental; PMID:35395152)
- Vibrio phage KVP40 (isolate Vibrio parahaemolyticus/Japan/Matsuzaki/1991) (KVP40) (Bacteriophage KVP40): 57B, Anti-CBASS protein Acb1 (Q6WHI1; physiological direction left-to-right; experimental; PMID:35395152)
- Yersinia phage phiR1-RT: g142, Anti-CBASS protein Acb1 (I7K316; physiological direction left-to-right; experimental; PMID:35395152)

Literature: PMID:35395152

These participants make up RHEA:72831: 3',3'-cGAMP + H2O = G[3'-5']pAp[3'] + H(+)
